Regulon: yfiR regulon
Organism: Bacillus subtilis 168
Source: SubtiWiki
transcriptional regulator (TetR family)
Regulator gene: transcriptional regulator (TetR/AcrR family)
Function: control of yfiS expression
Locus: BSU_08370

Repressed targets (2):
Operon yfiS-yfiR
  - yfiS (BSU_08380), unknown
  - yfiR (BSU_08370), transcriptional regulator (TetR family)
